MNXR117865: reaction in the MetaNetX namespace

Reaction: a reduced flavin + O2 + N-hydroxy-L-tetrahomomethionine = an oxidized flavin + N,N-dihydroxy-L-tetrahomomethionine + H2O
Not balanced or not checked.
Compounds:
- a reduced flavin (MNXM728238; chebi:62787), C12H11N4O2*, charge 0, SMILES [*]N1C2=CC(C)=C(C)C=C2NC2=C1NC(=O)NC2=O
- O2 (MNXM735438; chebi:15379), O2, charge 0, SMILES O=O
- N-hydroxy-L-tetrahomomethionine (MNXM736767; chebi:134668), C9H18NO3S, charge -1, SMILES CSCCCCCC[C@H](NO)C(=O)[O-]
- an oxidized flavin (MNXM729100; chebi:60531), C12H8N4O2*, charge -1, SMILES [*]N1C2=CC(C)=C(C)C=C2N=C2C(=O)[N-]C(=O)N=C21
- N,N-dihydroxy-L-tetrahomomethionine (MNXM736687; chebi:134669), C9H18NO4S, charge -1, SMILES CSCCCCCC[C@@H](C(=O)[O-])N(O)O
- H2O (WATER; mnx:WATER), H2O, charge 0, SMILES [H]O[H]

The same reaction in each source database:
- MetaCyc RXN-13024: N-hydroxy-tetrahomomethionine + dioxygen + a reduced [NADPH-hemoprotein reductase] => N, N-dihydroxy-tetrahomomethionine + H2O + an oxidized [NADPH-hemoprotein reductase]
